Folate Metabolism in Geobacter metallireducens GS-15
Subsystem of iAF987, a genome-scale metabolic model of Geobacter metallireducens GS-15. It holds 2 reactions and 4 genes.

- Dihydroneopterin <-> 6-hydroxymethyl dihydropterin + Glycolaldehyde in the cytosol. Dihydroneopterin aldolase reversible (EC 4.1.2.25), encoded by Gmet_0497. Rhea 10541, 10540; KEGG R03504; MetaNetX MNXR125603.
- Glycine + H+ + Lipoylprotein -> S Aminomethyldihydrolipoylprotein + CO2 in the cytosol. Glycine-cleavage complex (EC 1.4.4.2), encoded by gcvH [Gmet_3154] and (gcvP2 [Gmet_3152] and gcvP1 [Gmet_3153]). KEGG R03425; MetaNetX MNXR100067.

Genes: Gmet_0497, gcvH, gcvP2, gcvP1